Regulon: FMN regulon
Species: Shewanella frigidimarina NCIMB 400
Database: RegPrecise 3
Biological process: Riboflavin biosynthesis
Effector: Flavin mononucleotide
Regulator family: RF00050
Regulog: FMN - Shewanellaceae
Regulator type: RNA regulatory element
Size: 1 genes in 1 operons
Method: comparative genomics reconstruction; positions are relative to the first gene's start codon

Regulated operons:
Operon ribB
  Element: ATAATTCTCAGGGCG... at -263 (score 113.1)
  ribB (Sfri_3868): 3,4-dihydroxy-2-butanone 4-phosphate synthase
